Alanine metabolism

Organism: Homo sapiens
Source: Reactome R-HSA-8964540; GO: obsolete L-alanine metabolic process (GO:0042851)

The interconversion of alanine and pyruvate, annotated here, is a key connection among the processes of protein turnover and energy metabolism in the human body (Felig 1975; Owen et al. 1979).
PMID: 1094924, 371355

Part of: Amino acid and derivative metabolism

Steps (the source gives no order; links and order are inferred where one step's product is used by another):

1. PXLP-K341-GPT2 transaminates L-Ala to form PYR
L-Ala + 2OG => L-Glu + Pyruvate
Takes place in: mitochondrial matrix
Catalysed by: PXLP-K341-GPT2 dimer, L-alanine:2-oxoglutarate transaminase activity (EC 2.6.1.2)
Glutamic-pyruvate transaminase 2 (alanine aminotransferase 2) (GPT2) catalyzes the reversible reaction of alanine and 2-oxoglutarate (alpha-ketoglutarate) to form pyruvate and glutamate (Yang et al. 2002). Unpublished crystallographic data are consistent with a homodimeric structure for the enzyme with one molecule of pyridoxal phosphate associated with each monomer (PDB 3IHJ). Recent studies of organelles purified from cultured human muscle cells suggest that GPT2 is localized to mitochondria (Glinghammar et al. 2009).
Where:
  L-Ala = L-alanine zwitterion
  2OG = 2-oxoglutarate(2-)
  L-Glu = L-glutamate(1-)
  PXLP-K341-GPT2 dimer = complex of 2 PXLP-K341-GPT2-1
  PXLP-K341-GPT2-1: with N6-pyridoxal phosphate-L-lysine at 341
PMID: 19360321, 11863375
Followed by: step 2

2. PXLP-K341-GPT2 transaminates PYR to form L-Ala
L-Glu + Pyruvate => L-Ala + 2OG
Takes place in: mitochondrial matrix
Catalysed by: PXLP-K341-GPT2 dimer, L-alanine:2-oxoglutarate transaminase activity (EC 2.6.1.2)
Glutamic-pyruvate transaminase 2 (alanine aminotransferase 2) (GPT2) catalyzes the reversible reaction of pyruvate and glutamate to form alanine and 2-oxoglutarate (alpha-ketoglutarate) (Yang et al. 2002). Unpublished crystallographic data are consistent with a homodimeric structure for the enzyme with one molecule of pyridoxal phosphate associated with each monomer (PDB 3IHJ). Recent studies of organelles purified from cultured human muscle cells suggest that GPT2 is localized to mitochondria (Glinghammar et al. 2009).
PMID: 19360321, 11863375
Followed by: step 1

3. PXLP-K314-GPT transaminates L-Ala to form PYR
L-Ala + 2OG => L-Glu + Pyruvate
Takes place in: cytosol
Catalysed by: PXLP-K314-GPT dimer, L-alanine:2-oxoglutarate transaminase activity (EC 2.6.1.2)
Cytosolic glutamic-pyruvate transaminase (alanine aminotransferase) (GPT) catalyzes the reversible reaction of alanine and 2-oxoglutarate (alpha-ketoglutarate) to form pyruvate and glutamate (Sohocki et al. 1997; Yang et al. 2002). The active form of the enzyme is a dimer (Ishiguro et al. 1991) and is inferred to have a molecule of pyridoxal phosphate associated with each monomer. This reaction allows the synthesis of alanine from intermediates of glucose metabolism in a well-fed person. Under fasting conditions, alanine, derived from protein breakdown, can be converted to pyruvate and used to synthesize glucose via the gluconeogenic pathway in liver, or fully oxidized via the TCA cycle in other tissues.
Where:
  PXLP-K314-GPT dimer = complex of 2 PXLP-K314-GPT
  PXLP-K314-GPT: with N6-pyridoxal phosphate-L-lysine at 314
PMID: 1931970, 9119391, 11863375
Followed by: step 4
Leads on, in another pathway, to: MPC1:MPC2 imports PYR, H+ to mitochondrial matrix (in Pyruvate metabolism); Cytosolic H2O2 decarboxylates PYR to acetate (in Pyruvate metabolism); LDH tetramer reduces PYR to LACT (in Pyruvate metabolism); VDAC1 transports PYR from cytosol to mitochondrial intermembrane space (in Pyruvate metabolism)

4. PXLP-K314-GPT transaminates PYR to form L-Ala
L-Glu + Pyruvate => L-Ala + 2OG
Takes place in: cytosol
Catalysed by: PXLP-K314-GPT dimer, L-alanine:2-oxoglutarate transaminase activity (EC 2.6.1.2)
Cytosolic glutamic-pyruvate transaminase (alanine aminotransferase) (GPT) catalyzes the reversible reaction of pyruvate and glutamate to form alanine and 2-oxoglutarate (alpha-ketoglutarate) (Sohocki et al. 1997; Yang et al. 2002). The active form of the enzyme is a dimer (Ishiguro et al. 1991) and is inferred to have a molecule of pyridoxal phosphate associated with each monomer. This reaction allows the synthesis of alanine from intermediates of glucose metabolism in a well-fed person. Under fasting conditions, alanine, derived from protein breakdown, can be converted to pyruvate and used to synthesize glucose via the gluconeogenic pathway in liver, or fully oxidized via the TCA cycle in other tissues.
PMID: 1931970, 9119391, 11863375
Followed by: step 3

Genes (2): GPT, GPT2